SGMS1 (Homo sapiens): relations recorded in Recon X
The pairs below are inferred automatically from reactions and complexes. Any citations are for those, not for the pair itself.

SGMS1 catalyses a step that follows the step catalysed by ABCB4 [PMID 7912658, 11826283, 14685263]; ATP10A [PMID 10856717, 11353404, 14685263]; CEPT1 [PMID 10191259, 14685263, 17449912]; CERT1 [PMID 12803919, 14685229, 14685263, 15596449, 15907394]; CHPT1 [PMID 4339164, 4817756, 10191259, 10893425, 12216837, 12221122 and 4 more]; DEGS1 [PMID 8449895, 9188692, 10722759, 10880336, 11937514, 14685263]; GBA1 [PMID 14685263, 15982918]; PTDSS1 [PMID 14685263]; SELENOI [PMID 14685263].
SGMS1 catalyses a step that precedes the step catalysed by CEPT1 [PMID 10191259, 14685263, 17449912]; CHPT1 [PMID 4339164, 4817756, 10191259, 10893425, 12216837, 12221122 and 4 more]; DGAT1 [PMID 11481335, 14685263, 17449912]; DGAT2 [PMID 11481335, 14685263, 17449912]; DGKA [PMID 14685263, 17449912]; DGKB [PMID 14685263, 17449912]; DGKD [PMID 14685263, 17449912]; DGKG [PMID 14685263, 17449912]; DGKH [PMID 14685263, 17449912]; DGKI [PMID 14685263, 17449912]; DGKQ [PMID 14685263, 17449912]; DGKZ [PMID 14685263, 17449912]; LPL [PMID 1969408, 14685263]; SELENOI [PMID 14685263, 17132865, 17449912].
SGMS1 controls consumption of 1,2-diacyl-sn-glycero-3-phosphocholine(1+) [PMID 14685263, 17449912]; N-acylsphingosine [PMID 14685263].
SGMS1 controls production of diglyceride [PMID 14685263]; sphingomyelin d18:1(1+) [PMID 14685263, 17449912].